Reaction: C121d5 Medium chain length Polyhydroxyalkanoate + CoA = Pre existent Polyhydroxyalkanoate granule + 3 hydroxy 6Z dodedecenyl CoA
Not balanced or not checked.
Compounds:
- C121d5 Medium chain length Polyhydroxyalkanoate (MNXM1092039; biggM:C121d6PHA)
- CoA (MNXM727276; chebi:57287), C21H32N7O16P3S, charge -4, SMILES CC(C)(COP(=O)([O-])OP(=O)([O-])OC[C@H]1O[C@@H](N2C=NC3=C2N=CN=C3N)[C@H](O)[C@@H]1OP(=O)([O-])[O-])[C@@H](O)C(=O)NCCC(=O)NCCS
- Pre existent Polyhydroxyalkanoate granule (MNXM1092425; biggM:PHAg)
- 3 hydroxy 6Z dodedecenyl CoA (MNXM1092440; biggM:R_3hdd6coa)

The same reaction in each source database:
- BiGG: Coenzyme A + C121d5 Medium chain length Polyhydroxyalkanoate = Pre existent Polyhydroxyalkanoate granule + 3 hydroxy  6Z  dodedecenyl CoA

Names: Poly 3 hydroxyalkanoate polymerase

Source identifiers: BiGG PHAP2C121d6
MetaNetX MNXR160610
